Organism: Cereibacter sphaeroides (strain ATCC 17029 / ATH 2.4.9) (Rhodobacter sphaeroides)

Sub-pathway: 2-dehydro-3-deoxy-D-gluconate from pectin
Step 4 of 5: 4-deoxy-L-threo-5-hexosulose-uronate ketol-isomerase, gene kduI (Rsph17029_2134), UniProt A3PLM1, EC 5.3.1.17
  5-dehydro-4-deoxy-D-glucuronate = 3-deoxy-D-glycero-2,5-hexodiulosonate [RHEA:23896]
  Cofactors: Zn(2+)
  Evidence for the pathway: by sequence model

Pathway: pectin degradation (glycan metabolism) in Cereibacter sphaeroides (strain ATCC 17029 / ATH 2.4.9) (Rhodobacter sphaeroides).
